Polynucleotide
KEGG compound C00419

## Properties
* Formula: C10H17O10PR2(C5H8O6PR)n

## Reactions
* 3'-Phosphopolynucleotide + H2O <=> Polynucleotide + Orthophosphate (R02248, EC 3.1.3.32)
* 5'-Phosphopolynucleotide + H2O <=> Polynucleotide + Orthophosphate (R02249, EC 3.1.3.33)

## Comment
* Generic compound in reaction hierarchy

## Cross-references
* PubChem: 3709
